D-erythro-imidazol-glycerol-phosphate (cpd02843) in ModelSEED biochemistry

formula C6H9N2O6P-2, charge -2, mass 237.0; SMILES O=P([O-])([O-])OC[C@@H](O)[C@@H](O)c1c[nH]cn1; InChIKey HFYBTHCYPKEDQQ-RITPCOANSA-L

Synonyms: (2R,3S)-2,3-dihydroxy-3-(1H-imidazol-4-yl)propyl phosphate; erythro-imidazole-glycerol-P; erythro-imidazole-glycerol-phosphate; D-erythro-1-(imidazol-4-yl)-glycerol 3-phosphate; D-erythro-imidazole-glycerol-P; D-erythro-imidazole-glycerol-phosphate; D-erythro-1-(Imidazol-4-yl)glycerol 3-phosphate; D-erythro-1-(imidazol-4-yl)-glycerol-3-phosphate

KEGG C04666; MetaCyc D-ERYTHRO-IMIDAZOLE-GLYCEROL-P; ChEBI 58278; BiGG eig3p

Formed in:
- L-Glutamine + phosphoribulosylformimino-AICAR-phosphate => L-Glutamate + D-erythro-imidazol-glycerol-phosphate + AICAR (rxn03135, EC 2.4.2.-, 4.1.3.-)
- L-Glutamine + 5-[(5-phospho-1-deoxy-D-ribulos-1-ylamino)methylideneamino]-1-(5-phospho-D-ribosyl)imidazole-4-carboxamide <=> L-Glutamate + H+ + D-erythro-imidazol-glycerol-phosphate + AICAR (rxn12993)
- NH3 + phosphoribulosylformimino-AICAR-phosphate => H2O + H+ + D-erythro-imidazol-glycerol-phosphate + AICAR (rxn47493)
Consumed in:
- D-erythro-imidazol-glycerol-phosphate => H2O + imidazole acetol-phosphate (rxn02473, EC 4.2.1.19)
- L-Glutamate + D-erythro-imidazol-glycerol-phosphate <=> L-Glutamine + 5'-Phospho-D-1-ribulosylformimine (rxn06724, EC 2.6.1.-)